A mathematical model (Metazoa)


Species
- A: initial 1; CL:0000145
- R: initial 0; CL:0000903
- E: initial 0; CL:0000911
- G: initial 1e+08; CHEBI:59132
- A_im: initial 0; fixed; CL:0000473

Reactions
1. r1a: self-antigen uptake (transport): G => (nothing)
   rate = v * G
2. r1b: pAPC maturation (conversion): A_im => A
   modifier: G (raises the rate)
   rate = f * v * G
3. r2: self-antigen release triggered by E (transport): (nothing) => G
   modifier: E (raises the rate)
   rate = gamma * E
4. r3: R activation by A (stimulation): (nothing) => R
   modifier: A (raises the rate)
   rate = beta * A
5. r4: R activation by A and E (stimulation): (nothing) => R
   modifiers: A (raises the rate), E (raises the rate)
   rate = pi1 * E * A
6. r5: E generation by A (production): (nothing) => E
   modifier: A (raises the rate)
   rate = lambdaE * A
7. r6: A death (consumption): A => (nothing)
   rate = muA * A
8. r7: R death (consumption): R => (nothing)
   rate = muR * R
9. r8: E death (consumption): E => (nothing)
   rate = muE * E
10. r9: G clearance (consumption): G => (nothing)
   rate = muG * G
11. r10: A suppression by Tregs of other specificity (inhibition): A => (nothing)
   rate = b1 * A
12. r11: A suppression by R (inhibition): A => (nothing)
   modifier: R (raises the rate)
   rate = sigma1 * A * R

Rules and equations
- mA = b1 + muA
- mG = muG + v
- R0 = f * v * lambdaE * gamma / (mG * mA * muE)

Parameters
v = 0.0025 per day; f = 0.0001; gamma = 2000 per day; beta = 200 per day; pi1 = 0.016 per day per item; lambdaE = 1000 per day; muA = 0.25 per day; muR = 0.25 per day; muE = 0.25 per day; muG = 5 per day; b1 = 0.25 per day; sigma1 = 3e-06 per day per item

This is Alexander2010_Tcell_Regulation_Sys1 (BioModels BIOMD0000000289).

Organism: Metazoa
Publication: PMID 20195912
Annotated as: GO:0002667, DOID:417

This is system 1, the model with linear antigen uptake by pAPCs, described in the article:
Self-tolerance and Autoimmunity in a Regulatory T Cell Model.
Alexander HK, Wahl LM. Bull Math Biol. 2010 Mar 2. PMID:20195912, doi:10.1007/s11538-010-9519-2;
Abstract:
The class of immunosuppressive lymphocytes known as regulatory T cells (Tregs) has been identified as a key component in preventing autoimmune diseases. Although Tregs have been incorporated previously in mathematical models of autoimmunity, we take a novel approach which emphasizes the importance of professional antigen presenting cells (pAPCs). We examine three possible mechanisms of Treg action (each in isolation) through ordinary differential equation (ODE) models. The immune response against a particular autoantigen is suppressed both by Tregs specific for that antigen and by Tregs of arbitrary specificities, through their action on either maturing or already mature pAPCs or on autoreactive effector T cells. In this deterministic approach, we find that qualitative long-term behaviour is predicted by the basic reproductive ratio R (0) for each system. When R (0) < 1, only the trivial equilibrium exists and is stable; when R (0)>1, this equilibrium loses its stability and a stable non-trivial equilibrium appears. We interpret the absence of self-damaging populations at the trivial equilibrium to imply a state of self-tolerance, and their presence at the non-trivial equilibrium to imply a state of chronic autoimmunity. Irrespective of mechanism, our model predicts that Tregs specific for the autoantigen in question play no role in the system's qualitative long-term behaviour, but have quantitative effects that could potentially reduce an autoimmune response to sub-clinical levels. Our results also suggest an important role for Tregs of arbitrary specificities in modulating the qualitative outcome. A stochastic treatment of the same model demonstrates that the probability of developing a chronic autoimmune response increases with the initial exposure to self antigen or autoreactive effector T cells. The three different mechanisms we consider, while leading to a number of similar predictions, also exhibit key differences in both transient dynamics (ODE approach) and the probability of chronic autoimmunity (stochastic approach).
Originally created by libAntimony v1.4 (using libSBML 3.4.1)